Pathway figure: Schematic representation of the metabolic pathway leading to the activation of vitamin D3 to calcitriol
Paper: Anti-inflammatory nutritional intervention in patients with relapsing-remitting and primary-progressive multiple sclerosis: A pilot study. Paolo Riccio, et al. Exp Biol Med (Maywood). 2016 Mar;241(6):620-635. PMC4950325, F6
Automatic matches of the figure's words to Homo sapiens gene names (unchecked): VIT, CYP2R1, CYP27A1, CYP27B1, CYP24A1
